An enzyme

[Reaction]
- UDP-alpha-D-glucose + delphinidin 3,5-di-O-beta-D-glucoside = UDP + delphinidin 3,3',5-tri-O-beta-D-glucoside

[Reactions in KEGG]
- UDP-glucose + Anthocyanin <=> UDP + Anthocyanin 3'-O-beta-D-glucoside (R07266)
- Delphinidin 3-O-(6''-O-malonyl)-beta-D-glucoside + UDP-glucose <=> Delphinidin 3-O-(6''-O-malonyl)-beta-glucoside-3'-O-beta-glucoside + UDP (R07913)
- Delphinidin 3-glucoside 5-caffoyl-glucoside + UDP-glucose <=> Albireodelphin + UDP (R07923)
- Delphinidin 3,5-diglucoside + UDP-glucose <=> Delphinidin 3,5,3'-triglucoside + UDP (R07912)

[Substrates]
- UDP-alpha-D-glucose; delphinidin 3,5-di-O-beta-D-glucoside

[Products]
- UDP; delphinidin 3,3',5-tri-O-beta-D-glucoside

[Pathways]
- Anthocyanin biosynthesis (map00942)
- Biosynthesis of secondary metabolites (map01110)

Name of this enzyme: delphinidin 3,5-di-O-glucoside 3'-O-glucosyltransferase
EC 2.4.1.238
Class: Transferases > Glycosyltransferases > Hexosyltransferases
Systematic name: UDP-alpha-D-glucose:delphinidin-3,5-di-O-beta-D-glucoside 3'-O-glucosyltransferase
Also called: UDP-glucose:anthocyanin 3'-O-glucosyltransferase; 3'GT

[Comment]
- Isolated from the plant Gentiana triflora (clustered gentian).

[Orthologs]
- anthocyanin 3'-O-beta-glucosyltransferase (K12939)

[History]
- EC 2.4.1.238 created 2004, modified 2013

[References]
- Fukuchi-Mizutani M et al. Biochemical and molecular characterization of a novel UDP-glucose:anthocyanin 3'-O-glucosyltransferase, a key enzyme for blue anthocyanin biosynthesis, from gentian. Plant Physiol 132:1652-63 (2003) PMID:12857844
